Modifying of condensin I subunits
KEGG network element N01500, Homo sapiens
Type: Reference

Definition:
AURKB,CDK1 -- NCAPD2,NCAPG,NCAPH

Steps:
1) AURKB,CDK1 binds NCAPD2,NCAPG,NCAPH.

Genes:
* AURKB; aurora kinase B (GeneID 9212)
* CDK1; cyclin dependent kinase 1 (GeneID 983)
* NCAPD2; non-SMC condensin I complex subunit D2 (GeneID 9918)
* NCAPG; non-SMC condensin I complex subunit G (GeneID 64151)
* NCAPH; non-SMC condensin I complex subunit H (GeneID 23397)

Network maps:
* Chromosome cohesion and segregation (nt06512)

References:
* Piazza I et al. Condensin: crafting the chromosome landscape. Chromosoma 122:175-90 (2013) doi:10.1007/s00412-013-0405-1
